Curated chemical-gene interactions, Comparative Toxicogenomics Database
Organism: Rattus norvegicus

The compound results in increased activity of protein:
- Ahr (PMID 25500124)

Interactions in context:
- the compound binds to and results in increased activity of AHR protein (PMID 11525907)

Compound: benzo(j)fluoranthene (MeSH C027704)
